ADRA2B-RAB8A complex
Homo sapiens, CORUM

Rab8 GTPase has been demonstrated to modulate vesicular protein transport from the trans-Golgi network (TGN) to the apical/basolateral plasma membrane, in the cell surface targeting of alpha2B-adrenergic receptor and beta2-adrenergic receptor (PMID: 20424170).

Functions: G protein-coupled receptor signaling pathway; adrenergic receptor signaling pathway; protein localization to plasma membrane
Cell line: HEK293 cells
Purification: coimmunoprecipitation; gst pull down
Reference: PMID 20424170

Subunits (2):
- ADRA2B (adrenoceptor alpha 2B): Alpha-2B adrenergic receptor
- RAB8A (RAB8A, member RAS oncogene family): Ras-related protein Rab-8A
